Pathway figure: Epoxyeicosatrienoic acid (EET) synthesis, metabolism, and function
Paper: Arachidonic acid cytochrome P450 epoxygenase pathway. Arthur A. Spector. J Lipid Res. 2009 Apr;50(Suppl):S52-S56. PMC2674692, F1
Possible Homo sapiens genes, matched automatically to the figure's text: PLA2G4A, KAT5, CYP2C19, CYP2C9, CYP2C18, CRABP1, CRABP2, FABP1, FABP12, FABP2, FABP3, FABP4, FABP5, FABP6, FABP7, FABP9, PMP2, RBP1, RBP2, RBP5, RBP7

Caption: Epoxyeicosatrienoic acid (EET) synthesis, metabolism, and function. EETs are synthesized by cells that express cytochrome P450 (CYP) epoxygenase. When cytosolic phospholipase A2 (cPLA2) is activated, the arachidonic acid hydrolyzed from intracellular phospholipids is converted to EETs. The EETs are released into the extracellular fluid and produce paracrine effects on other cells in the local environment. This may occur through EET binding to a receptor that is coupled to a signal transduction system, or through uptake and direct interaction of the EET with intracellular effector systems. Cytosolic fatty acid binding protein (FABP) may facilitate the uptake of EETs and modulate their incorporation into cell phospholipids and conversion to dihydroxyeicosatrienoic acids (DHETs) by soluble epoxide hydrolase (sEH). EETs also can produce autacrine effects through similar intracellular or receptor-mediated mechanisms.
